A KEGG module

Reaction steps
1. Palmitoyl-CoA + L-Serine => 3-Dehydrosphinganine. Palmitoyl-CoA + L-Serine <=> 3-Dehydrosphinganine + CoA + CO2 (R01281, EC 2.3.1.50); catalysed by serine palmitoyltransferase (SPT, spt, K00654). Genes: human SPTLC1, SPTLC3, SPTLC2; budding yeast LCB2, LCB1; Arabidopsis SPT1, AT3G48790, LCB1, LCB2.
2. 3-Dehydrosphinganine => Sphinganine. Sphinganine + NADP+ <=> 3-Dehydrosphinganine + NADPH + H+ (R02978, EC 1.1.1.102); catalysed by 3-dehydrosphinganine reductase (KDSR, kdsr, K04708). Genes: human KDSR; budding yeast TSC10; Arabidopsis TSC10A, TSC10B.
3. Sphinganine => Dihydroceramide. Acyl-CoA + Sphinganine <=> CoA + Dihydroceramide (R06517, EC 2.3.1.24, 2.3.1.291, 2.3.1.297); catalysed by very-long-chain ceramide synthase (LAG1, LAC1, K04709), sphingoid base N-stearoyltransferase (CERS1, LASS1, K04710), sphingoid base N-palmitoyltransferase (CERS5_6, LASS5_6, K23727), very-long-chain ceramide synthase (CERS2_4, LASS2_4, K24621), very-long-chain ceramide synthase / ultra-long-chain ceramide synthase (CERS3, LASS3, K24622), very-long-chain ceramide synthase (LOH1_3, K28194), ceramide synthase (LOH2, K28195). Genes: human CERS1, CERS3, CERS6, CERS2, CERS4, CERS5; budding yeast LAG1, LAC1; Arabidopsis LAG13, AT1G26200, LAG1, LOH2.
4. Dihydroceramide => N-Acylsphingosine. Dihydroceramide + 2 Ferrocytochrome b5 + Oxygen + 2 H+ <=> N-Acylsphingosine + 2 Ferricytochrome b5 + 2 H2O (R06519, EC 1.14.19.17); catalysed by sphingolipid 4-desaturase/C4-monooxygenase (DEGS, K04712). Genes: human DEGS2, DEGS1; Arabidopsis DES-1-LIKE.

Required orthologs, block by block
1. serine palmitoyltransferase (SPT, spt, K00654)
2. 3-dehydrosphinganine reductase (KDSR, kdsr, K04708)
3. very-long-chain ceramide synthase (LAG1, LAC1, K04709) or sphingoid base N-stearoyltransferase (CERS1, LASS1, K04710) or very-long-chain ceramide synthase (CERS2_4, LASS2_4, K24621) or very-long-chain ceramide synthase / ultra-long-chain ceramide synthase (CERS3, LASS3, K24622) or sphingoid base N-palmitoyltransferase (CERS5_6, LASS5_6, K23727) or ceramide synthase (LOH2, K28195) or very-long-chain ceramide synthase (LOH1_3, K28194)
4. sphingolipid 4-desaturase/C4-monooxygenase (DEGS, K04712)

Logical definition
K00654 K04708 (K04709,K04710,K24621,K24622,K23727,K28195,K28194) K04712

Organisms with the complete set
* 1125 genomes: Animals 787, Fungi 170, Plants 167, Protists 1
* Including Homo sapiens (human), Mus musculus (house mouse), Drosophila melanogaster (fruit fly), Caenorhabditis elegans (nematode), Arabidopsis thaliana (thale cress)

Name of this module: Ceramide biosynthesis
KEGG module M00094
Class: Pathway modules > Lipid metabolism > Lipid metabolism

Pathways
* Sphingolipid metabolism (map00600)
* Metabolic pathways (map01100)
